Organism: Acinetobacter sp. ADP1
Source: RegPrecise 3
Regulator type: Transcription factor
Regulation mode: activator (repressor)
Size: 2 genes in 1 operons
Method: comparative genomics reconstruction; positions are relative to the first gene's start codon

Regulated operons:
Operon PF01042-PF07690
  Site: ACCTCAAGTTAACTTGAGCT at -13 (score 6.5)
  PF01042 (ACIAD3083): Endoribonuclease L-PSP
  PF07690 (ACIAD3084): Permease of the major facilitator superfamily

Regulon: SoxR regulon
Biological process: Superoxide stress response
Effector: Paraquat
Regulator family: MerR
Regulator locus tag: ACIAD3082
Regulog: SoxR - Moraxellaceae
